Synechococcus elongatus PCC 7942: enzymatic reactions outside pathways, EC 4.3

Source: SynelCyc

Reactions:
- canavaninosuccinate <=> L-canavanine + fumarate (EC 4.3.2.1; RXN-22)
   enzyme: argininosuccinate lyase, encoded by argH (SYNPCC7942_2475); located in cytosol
- (R)-pantolactone + β-alanine <=> H+ + (R)-pantothenate (EC 4.3.3; RXN-6401)
   enzyme: pantoate ligase, encoded by panC/cmk (SYNPCC7942_1151); located in cytosol
